Pathway figure: Peroxisome pathway and gene expression analysis
Paper: Transcriptomic Data Suggest Pathways Involved in Conidiation Degeneration and Its Rejuvenate by Passage in the Metarhizium lepidiotae. Wei Ge, et al. J Fungi (Basel). 2026 Feb;12(2). PMC12941538, F6
Text mining of the figure suggests these Homo sapiens genes: PEX16, PEX3, PEX5, PEX1, PEX6, PEX26, PEX2, PEX10, PEX12, PEX19, PXMP2, PTS, PEX7, MPV17, PXMP4, PEX13, PEX14

Caption: Peroxisome pathway and gene expression analysis. The gene expression values were calculated as Log2-transformed TPM
